Iron dysregulation in the lysosome and mitochondria of PD
Homeostasis and metabolism of iron and other metal ions in neurodegenerative diseases. Leilei Chen, et al. Signal Transduct Target Ther. 2025;10(NA). PMC11788444, F4

Iron dysregulation in the lysosome and mitochondria of PD. The Tf-TfR system mediates the uptake of Fe3+ and DMT1 mediates the uptake of Fe2+, which are the two major pathways for the neuronal iron influx. FPN1 is responsible for exporting Fe2+ with the help of APP, Cp, or hephaestin (Hep). Endosome contains abundant Fe3+ through Tf-TfR1 uptake, while autophagosome contains ferritin bound to NCOA4, which are the main source of iron in lysosomes. In the acidic and reducing environment of the lysosome, Fe3+ is reduced to Fe2+ and released into the cytosolic through DMT1, TRPML1, Nramp1, or TPCNs. The overexpression of TFEB can upregulate the synthesis of TfR1 through the FBXL5-IRP2 pathway and increase the localization of TfR1 in lysosomes, thereby facilitating the import and temporary storage of iron in lysosomes. VDAC, Tf-TfR2, and DMT1, all of which are located on the outer mitochondrial membrane, are responsible for the iron transport across the outer mitochondrial membrane. The transport of iron across the inner mitochondrial membrane is mediated by Mfrn1/2. In the mitochondrial matrix, iron is stored in FtMt. Rotenone induces an increased level of Tf, while MPTP or 6-OHDA induces increased levels of VDAC in mitochondria. Additionally, excessive iron induces the generation of ROS and lipid peroxidation through the Fenton reaction, further leading to ferroptosis. However, overexpression of TFEB or FtMt has the ability to suppress α-synuclein aggregation and decrease the cellular labile iron pool. All these processes contribute to the nigral dopaminergic neuronal death. This figure was created with BioRender.com/u48z218

Text mining of the figure suggests these Homo sapiens genes: TF, TFEB, NCOA4, MFN1, MFN2, FTMT, CP
